Curated chemical-gene interactions, Comparative Toxicogenomics Database
Organism: Mus musculus

Effects on cell and tissue processes:
- [the compound results in decreased humoral immune response mediated by circulating immunoglobulin] which results in decreased immunoglobulin production, in Spleen (PMID 37584675)
- the compound results in increased natural killer cell mediated immunity, in Spleen, Killer Cells, Natural (PMID 37584675)
- the compound results in increased T cell mediated cytotoxicity, in Lung, T-Lymphocytes (PMID 37584675)

Compound: N-butylbenzenesulfonamide (MeSH C065565)
